Reaction: Epo-EpoR complex <-> Epo-EpoR_i complex (SABIO-RK)

Mus musculus: enzyme, Epor (P14753), Epo (P07321). Source: Covering a broad dynamic range: information processing at the erythropoietin receptor (PMID 20488988).
  - Epo-EpoR complex => Epo-EpoR_i complex; tissue BaF3 cell; rate const. 0.001247 ± 7e-07 s^-1